Pathway figure: RNA Methylation in Regulating Stem Cell Fate and Function-Focus on m6A
Paper: The Role of RNA Methylation in Regulating Stem Cell Fate and Function-Focus on m6A. Weiwei Sun, et al. Stem Cells Int. 2021;2021:8874360. PMC8568546, F3
Possible Homo sapiens genes, matched automatically to the figure's text: NODAL, SMAD2, SMAD3, YTHDF1, METTL3, JAK2, YTHDF2

Caption: The schematic of interplays between Activin/Nodal and STAT3-KLF4-SOX2 signaling pathway with m6A modulators in regulation of iPSC pluripotency.
